Slc25a5: innate immunity interactions
Curated in InnateDB. Organism: Mus musculus.

Eed interacts with Slc25a5 (physical association). coimmunoprecipitation, stem cell, embryo, PMID 24457600; affinity chromatography technology, PMID 24457600